Curated chemical-gene interactions, Comparative Toxicogenomics Database
Organism: Papio sp.

The compound results in increased activity of protein:
- CES1 (PMID 8696951)

Interactions in context:
- [estradiol 17 beta-cypionate co-treated with the compound] results in increased activity of CYP27A1 protein (PMID 8696951)
- [estradiol 17 beta-cypionate co-treated with the compound] results in increased expression of CYP27A1 mRNA (PMID 8696951)

Compound: Progesterone (MeSH D011374)
